Regulator: WAR1
Species: Saccharomyces cerevisiae S288C
Database: Saccharomyces Genome Database
Regulator gene: YML076C, War1p

Activated targets (1):
- PDR12 (YPL058C), ATP-binding cassette multidrug transporter PDR12: transcriptional activation assay, cellular response to acidic pH
